Oxidative phosphorylation in Paracoccus denitrificans (strain Pd 1222)

Class: Energy metabolism

Member: Cbb3-type cytochrome c oxidase subunit CcoP, gene ccoP (Pden_1845), UniProt A1B348
  Cofactors: heme c
  Location: Cell inner membrane; Single-pass membrane protein
  Function: C-type cytochrome. Part of the cbb3-type cytochrome c oxidase complex. CcoP subunit is required for transferring electrons from donor cytochrome c via its heme groups to CcoO subunit. From there, electrons are shuttled to the catalytic binuclear center of CcoN subunit where oxygen reduction takes place. The complex also functions as a proton pump.
  Evidence for the pathway: by similarity
